Pathobiology of the Klotho Antiaging Protein and Therapeutic Considerations
Pathobiology of the Klotho Antiaging Protein and Therapeutic Considerations. Gérald J. Prud’homme, et al. Front Aging. 2022;3:931331. PMC9314780, F3

The multiple functions of Klotho. FGF23 binds to Klotho/FGFR1c receptor in the renal tubule to increase excretion of phosphate (phosphaturic effect), regulate vitamin D metabolism, and increase calcium reabsorption. Klotho binds to the TGF-β receptor (TβRII component) to block TGF-β action. Klotho inhibits activation of the inflammatory NF-κB pathway by preventing nuclear translocation of the active form. Klotho increases signaling in the Nrf2 pathway; inducing multiple antioxidant enzymes and inhibiting NF-κB. Klotho blocks IGF-1 receptor signaling; this increases activation of FoxO and antioxidant responses. Klotho also blocks activation of the Wnt pathway by binding to soluble Wnt ligands. Klotho expression is increased by PPAR-γ activation, and also by GLP-1 and GABA stimulation; but is suppressed by angiotensin II activation of the AT1 receptor. Abbreviations: Ang II, angiotensin II; Ca2+, calcium ion; FoxO, forkhead boxprotein O; GABA, γ-aminobutyric acid; GLP-1, glucagon-like peptide 1; IGF-1, insulin-like growth factor 1; IGFR, IGF-1 receptor; KL, membrane-bound αKlotho; NF-κB, nuclear factor κB; Nrf2, nuclear factor-erythroid 2-related factor 2; Pi, inorganic phosphate; PPAR-γ, peroxisome proliferator-activated receptors γ; R, receptor; sKL, soluble αKlotho; TGF-β, transforming growth factor β; TβRII, TGF-β receptor type II; Vit D, vitamin D.

Text mining of the figure suggests these Homo sapiens genes: VIT, FGF23, KL, CTNNB1, AN, IGF1R, IGF1
